1 alpha,24-dihydroxyvitamin D3
Homo sapiens, Comparative Toxicogenomics Database, MeSH C023850

1 alpha,24-dihydroxyvitamin D3 binds to protein:
- VDR (PMID 10927029)

Interactions in context:
- VDR gene polymorphism affects the susceptibility to 1 alpha,24-dihydroxyvitamin D3 (PMID 15734288)

Effects on cell and tissue processes:
- 1 alpha,24-dihydroxyvitamin D3 results in increased cell differentiation, in Keratinocytes (PMID 2094749)
